# galR regulon

Organism: Escherichia coli K-12 MG1655
Source: CoryneRegNet 7

Repressed targets (10):
Operon starting at b2150
  - mglC (b2148), D-galactose/methyl-galactoside ABC transporter membrane subunit: experimental (RegulonDB)
  - mglA (b2149), D-galactose/methyl-galactoside ABC transporter ATP binding subunit: experimental (RegulonDB)
  - mglB (b2150), D-galactose/methyl-galactoside ABC transporter periplasmic binding protein: site TTGAAAGCGGTTACAT, experimental (RegulonDB)
- galR (b2837), DNA-binding transcriptional dual regulator GalR: site ATGTAAGCGTTTACCC, experimental (RegulonDB)
Operon starting at b0759
  - galK (b0757), galactokinase: experimental (RegulonDB)
  - galE (b0759), UDP-glucose 4-epimerase: site GTGGAATCGTTTACAC, experimental (RegulonDB); site GTGGAATCGTTTACAC and CGCTACCACCGGTAAC, experimental (RegulonDB)
  - galT (b0758), galactose-1-phosphate uridylyltransferase: experimental (RegulonDB)
  - galM (b0756), galactose-1-epimerase: experimental (RegulonDB)
- galP (b2943), galactose:H(+) symporter: site CTGAAACCGATTACAC and GTGTAAGCGATTACAC and GGTGTAATTGCTGGCG and TTGTAATATTTTCATA and TTCACAGTTGTTACAT and ACTCAATTATTTTCAT, experimental (RegulonDB)
- galS (b2151), DNA-binding transcriptional dual regulator GalS: site GGAAACCGTTGCCACA and ATGGAAACGGTTACAG, experimental (RegulonDB)

Regulator gene: b2837, DNA-binding transcriptional dual regulator GalR
